A KEGG ortholog group

## Functional classification
* KEGG Orthology (KO) > Brite Hierarchies > Protein families: genetic information processing > Transcription factors
* Transcription factors > Prokaryotic type > Other transcription factors > Others

This ortholog is regulator of nucleoside diphosphate kinase.
KEGG ortholog K06140
Symbol: rnk

## Genes in model organisms
* Escherichia coli K-12 MG1655: rnk
* Pseudomonas aeruginosa PAO1: rnk

## Cross-references
* COG: COG0782

## References
* Schlictman D et al. The Escherichia coli genes sspA and rnk can functionally replace the Pseudomonas aeruginosa alginate regulatory gene algR2. Mol Microbiol 16:309-20 (1995) PMID:7565093
* Shankar S et al. Regulation of nucleoside diphosphate kinase and an alternative kinase in Escherichia coli: role of the sspA and rnk genes in nucleoside triphosphate formation. Mol Microbiol 17:935-43 (1995) PMID:8596442
